A KEGG ortholog group

Pathways:
* Peptidoglycan biosynthesis (map00550)
* Metabolic pathways (map01100)

Functional classification:
* KEGG Orthology (KO) > Brite Hierarchies > Protein families: metabolism > Glycosyltransferases
* KEGG Orthology (KO) > Brite Hierarchies > Protein families: metabolism > Peptidoglycan biosynthesis and degradation proteins
* Enzymes > 2. Transferases > 2.4  Glycosyltransferases > 2.4.99  Transferring other glycosyl groups > 2.4.99.28  peptidoglycan glycosyltransferase
* Enzymes > 3. Hydrolases > 3.4  Acting on peptide bonds (peptidases) > 3.4.16  Serine-type carboxypeptidases > 3.4.16.4  serine-type D-Ala-D-Ala carboxypeptidase
* Glycosyltransferases > Polysaccharide > Bacterial polysaccharide (excluding LPS)
* Peptidoglycan biosynthesis and degradation proteins > Peptidoglycan biosynthesis and degradation > Glycosyltransferase/DD-Transpeptidase (Class A PBP)

This ortholog is penicillin-binding protein 4.
KEGG ortholog K18770
Symbol: pbpD
EC: 2.4.99.28, 3.4.16.4

Genes in model organisms:
* Bacillus subtilis subsp. subtilis 168: pbpD

Cross-references:
* COG: COG0744
* GO: 0008658 0008955 0009002
* CAZy: GT51

References:
* Popham DL and Setlow P. Cloning, nucleotide sequence, mutagenesis, and mapping of the Bacillus subtilis pbpD gene, which codes for penicillin-binding protein 4. J Bacteriol 176:7197-205 (1994) PMID:7961491
